MNXR141569: dipeptidyl-peptidase IV

Reaction: L-alanyl-L-alanine 2-naphthylamide + H2O = alanylalanine + 2-naphthylamine
Mass and charge balanced.
EC numbers: 3.4.14.5 (dipeptidyl-peptidase IV)

The same reaction in each source database:
- SABIO-RK 13107: H2O + Ala-Ala-2-naphthylamide = 2-Naphthylamine + Ala-Ala
